Relations of Homo sapiens HNRNPF in Comparative Toxicogenomics Database, through Pathway Commons
Gene-to-gene relations here were derived automatically, often by joining two papers through a shared chemical. They need not mean that one gene acts on the other.

HNRNPF has its expression controlled by FGF2 [PMID 37664457]; TP53 [PMID 15016801].
HNRNPF has its state changed by FLOT1 [PMID 22669515, 25895662]; FLOT2 [PMID 22669515, 25895662]; OGA.
HNRNPF is affected by (-)-epigallocatechin 3-gallate [PMID 31195006]; (Z)-3-butylidenephthalide [PMID 23770345]; 17beta-hydroxy-17-methylestra-4,9,11-trien-3-one [PMID 17152098, 17220478]; 2,3,7,8-tetrachlorodibenzodioxine [PMID 21570461, 22574217, 34747641]; 2-palmitoylglycerol [PMID 37199045]; 5-aza-2'-deoxycytidine [PMID 17908484]; 5-fluorouracil; Aflatoxin B2 alpha [PMID 30157460]; CGP 52608 [PMID 28238834]; Delta(9)-tetrahydrocannabinol [PMID 18163980]; FR900359 [PMID 37730182]; benzo[a]pyrene [PMID 20106945, 27901495]; caffeine [PMID 31195006, 35688186]; cobalt dichloride [PMID 19320972, 19376846]; coumarin [PMID 35688186]; cyclosporin A [PMID 20106945]; doxorubicin [PMID 29385562, 29803840]; enzyme inhibitor [PMID 23301498]; ivermectin [PMID 32959892]; nickel atom [PMID 25583101]; phenethyl isothiocyanate; quinomethionate [PMID 15387888]; ribonucleotide; silicon dioxide [PMID 25895662]; sodium arsenite [PMID 34032870].
HNRNPF is affected by sulforaphane; valproic acid [PMID 23179753, 27188386, 29154799].
HNRNPF is in a complex with NDRG1; RORA.